Organism: Mycobacterium tuberculosis (strain CDC 1551 / Oshkosh)

Sub-pathway: S-methyl-5-thio-alpha-D-ribose 1-phosphate from S-methyl-5'-thioadenosine (hydrolase route)
Step 1 of 2: 5'-methylthioadenosine/S-adenosylhomocysteine nucleosidase, gene mtnN (MT0100), UniProt P9WJM2, EC 3.2.2.9
  S-adenosyl-L-homocysteine + H2O = S-(5-deoxy-D-ribos-5-yl)-L-homocysteine + adenine [RHEA:17805]
  S-methyl-5'-thioadenosine + H2O = 5-(methylsulfanyl)-D-ribose + adenine [RHEA:13617]
  5'-deoxyadenosine + H2O => 5-deoxy-D-ribose + adenine [RHEA:29859]
  Evidence for the pathway: by similarity

Pathway: L-methionine biosynthesis via salvage pathway (amino-acid biosynthesis) in Mycobacterium tuberculosis (strain CDC 1551 / Oshkosh).
